Pathway figure: Ceramide de novo synthesis pathway
Paper: On ceramides, other sphingolipids and impaired glucose homeostasis. Philip J. Larsen, et al. Mol Metab. 2014 Jun;3(3):252-260. PMC3986510, F1
Automatic matches of the figure's words to Homo sapiens gene names (unchecked): CERS6, CERS5, CERS1, CERS4, CERS2, CERS3

Caption: Ceramide de novo synthesis pathway. Sphingolipids are synthesized de novo in the endoplasmic reticulum. First and rate limiting step is the condensation of amino acid serine with saturated fatty acid palmitate which is catalyzed by serine palmitoyl transferase. Subsequent reduction to sphinganine is catalyzed by 3-ketosphinganine reductase. A variety of ceramide synthases (CerS1–6) catalyze the conjugation of a second acyl-CoA of variable chain length (C14-C32) leading to formation of dihydroceramide. Dihydroceramide desaturase converts the intermediaries into proper ceramides.
